# (GlcNAc)1 (Cer)1
KEGG glycan G12513

[Properties]
Mass: 203.2 (Cer)
Composition: (GlcNAc)1 (Cer)1

[Cross-references]
CCSD
GlyTouCan: G68544GH
JCGGDB: JCGG-STR008690
